Pathway: S-adenosyl-L-methionine biosynthesis
Organism: Listeria monocytogenes serotype 4b (strain CLIP80459)

Class: Amino-acid biosynthesis

Sub-pathway: S-adenosyl-L-methionine from L-methionine
Step 1 of 1: S-adenosylmethionine synthase, gene metK (Lm4b_01677), UniProt C1KVW3, EC 2.5.1.6
  L-methionine + ATP + H2O = S-adenosyl-L-methionine + phosphate + diphosphate [RHEA:21080]
  Cofactors: Mg(2+), K(+)
  Location: Cytoplasm
  Function: Catalyzes the formation of S-adenosylmethionine (AdoMet) from methionine and ATP. The overall synthetic reaction is composed of two sequential steps, AdoMet formation and the subsequent tripolyphosphate hydrolysis which occurs prior to release of AdoMet from the enzyme.
  Evidence for the pathway: by sequence model
